nucleoside-diphosphate kinase
Rhea reaction RHEA:18113 (part 1 of 3)

Enzyme classification: EC 2.7.4.6, nucleoside-diphosphate kinase
Equation: a ribonucleoside 5'-diphosphate + ATP = a ribonucleoside 5'-triphosphate + ADP
Participants:
- a ribonucleoside 5'-diphosphate [nucleoside 5'-diphosphate(3−)]: CHEBI:57930; formula C5H8O10P2R, charge -3; SMILES *[C@@H]1O[C@H](COP(=O)([O-])OP(=O)([O-])[O-])[C@@H](O)[C@H]1O
- ATP [ATP(4−)]: CHEBI:30616; formula C10H12N5O13P3, charge -4; SMILES Nc1ncnc2c1ncn2[C@@H]1O[C@H](COP(=O)([O-])OP(=O)([O-])OP(=O)([O-])[O-])[C@@H](O)[C@H]1O
- a ribonucleoside 5'-triphosphate [nucleoside 5'-triphoshate(4−)]: CHEBI:61557; formula C5H8O13P3R, charge -4; SMILES *[C@@H]1O[C@H](COP(=O)([O-])OP(=O)([O-])OP(=O)([O-])[O-])[C@@H](O)[C@H]1O
- ADP [ADP(3−)]: CHEBI:456216; formula C10H12N5O10P2, charge -3; SMILES Nc1ncnc2c1ncn2[C@@H]1O[C@H](COP(=O)([O-])OP(=O)([O-])[O-])[C@@H](O)[C@H]1O
Reaction SMILES (left to right): *[C@@H]1O[C@H](COP(=O)([O-])OP(=O)([O-])[O-])[C@@H](O)[C@H]1O.NC1=NC=NC2=C1N=CN2[C@@H]1O[C@H](COP(=O)([O-])OP(=O)([O-])OP(=O)([O-])[O-])[C@@H](O)[C@H]1O>>*[C@@H]1O[C@H](COP(=O)([O-])OP(=O)([O-])OP(=O)([O-])[O-])[C@@H](O)[C@H]1O.NC1=NC=NC2=C1N=CN2[C@@H]1O[C@H](COP(=O)([O-])OP(=O)([O-])[O-])[C@@H](O)[C@H]1O
Status: approved, chemically balanced.
Cross-references: EcoCyc NUCLEOSIDE-DIP-KIN-RXN; MetaCyc NUCLEOSIDE-DIP-KIN-RXN; Reactome R-HSA-6806877.5; KEGG R00331
General form of 5 reaction(s):
- UDP + ATP = UTP + ADP (RHEA:25098)
- CDP + ATP = CTP + ADP (RHEA:25237)
- GDP + ATP = GTP + ADP (RHEA:27686)
- IDP + ATP = ITP + ADP (RHEA:30347)
- ADP + ATP = ADP + ATP (RHEA:84315)

Enzymes curated in Swiss-Prot (781 proteins, 712 organisms):
- Bos taurus (Bovine): Ak5, Adenylate kinase isoenzyme 5 (A4IFD0; by similarity); AK1, Adenylate kinase isoenzyme 1 (P00570; by similarity); NME1, Nucleoside diphosphate kinase A (P52175; physiological direction left-to-right; experimental; PMID:9760230); AK4, Adenylate kinase 4, mitochondrial (Q0VCP1; by similarity); CMPK1, UMP-CMP kinase (Q2KIW9; by sequence model); NME2, Nucleoside diphosphate kinase B (Q3T0Q4; physiological direction left-to-right; experimental; PMID:12486123)
- Columba livia (Rock dove): NME4, Nucleoside diphosphate kinase D, mitochondrial (P87355; physiological direction left-to-right; experimental; PMID:9305928); Nucleoside diphosphate kinase (Q90380)
- Drosophila melanogaster (Fruit fly): awd, Nucleoside diphosphate kinase (P08879; experimental; PMID:1320004)
- Escherichia coli (strain K12): ndk, Nucleoside diphosphate kinase (P0A763; experimental; PMID:7730286)
- Homo sapiens (Human): NME4, Nucleoside diphosphate kinase D, mitochondrial (O00746; physiological direction left-to-right; experimental; PMID:10799505); NME6, Nucleoside diphosphate kinase 6, mitochondrial (O75414; physiological direction left-to-right; experimental; PMID:10618642, PMID:37770567); AK1, Adenylate kinase isoenzyme 1 (P00568; experimental; PMID:23416111); NME1, Nucleoside diphosphate kinase A (P15531; physiological direction left-to-right; experimental; PMID:10952986, PMID:14960567, PMID:16313181, PMID:1851158, PMID:23519676, PMID:8810265, PMID:9038158); NME2, Nucleoside diphosphate kinase B (P22392; physiological direction left-to-right; experimental; PMID:1851158); AK4, Adenylate kinase 4, mitochondrial (P27144; experimental; PMID:23416111); CMPK1, UMP-CMP kinase (P30085; by sequence model); NME3, Nucleoside diphosphate kinase C (Q13232; physiological direction left-to-right; experimental; PMID:30587587, PMID:39337255); CMPK2, UMP-CMP kinase 2, mitochondrial (Q5EBM0; experimental; PMID:23416111); AK9, Adenylate kinase 9 (Q5TCS8; experimental; PMID:23416111); AK7, Adenylate kinase 7 (Q96M32; experimental; PMID:23416111); AK8, Adenylate kinase 8 (Q96MA6; experimental; PMID:21080915, PMID:23416111); AK5, Adenylate kinase isoenzyme 5 (Q9Y6K8; experimental; PMID:23416111)
- Mus musculus (Mouse): Ak9, Adenylate kinase 9 (G3UYQ4; by similarity); Nme6, Nucleoside diphosphate kinase 6, mitochondrial (O88425; physiological direction left-to-right; by similarity); Nme1, Nucleoside diphosphate kinase A (P15532; physiological direction left-to-right; by similarity); Nme2, Nucleoside diphosphate kinase B (Q01768; physiological direction left-to-right; experimental; PMID:1325378); Ak8, Adenylate kinase 8 (Q32M07; by similarity); Cmpk2, UMP-CMP kinase 2, mitochondrial (Q3U5Q7); Ak5, Adenylate kinase isoenzyme 5 (Q920P5; by similarity); Ak7, Adenylate kinase 7 (Q9D2H2; by similarity); Cmpk1, UMP-CMP kinase (Q9DBP5; by sequence model); Ak1, Adenylate kinase isoenzyme 1 (Q9R0Y5; by similarity); Ak4, Adenylate kinase 4, mitochondrial (Q9WUR9; by similarity); Nme4, Nucleoside diphosphate kinase D, mitochondrial (Q9WV84; physiological direction left-to-right; by similarity); Nme3, Nucleoside diphosphate kinase C (Q9WV85; physiological direction left-to-right; experimental; PMID:22438820)
- Mycolicibacterium smegmatis (strain ATCC 700084 / mc(2)155) (Mycobacterium smegmatis): ndk, Nucleoside diphosphate kinase (O85501; experimental; PMID:22888372)
- Pseudomonas aeruginosa (strain ATCC 15692 / DSM 22644 / CIP 104116 / JCM 14847 / LMG 12228 / 1C / PRS 101 / PAO1): ndk, Nucleoside diphosphate kinase (Q59636; experimental; PMID:8606147, PMID:8955392)
- Rattus norvegicus (Rat): Nme6, Nucleoside diphosphate kinase 6, mitochondrial (O88426; physiological direction left-to-right; by similarity); Nme2, Nucleoside diphosphate kinase B (P19804; physiological direction left-to-right; experimental; PMID:2832402); Ak1, Adenylate kinase isoenzyme 1 (P39069; by similarity); Nme1, Nucleoside diphosphate kinase A (Q05982; physiological direction left-to-right; experimental; PMID:7665595); Cmpk1, UMP-CMP kinase (Q4KM73; by sequence model); Ak8, Adenylate kinase 8 (Q68FP8; by similarity); Ak4, Adenylate kinase 4, mitochondrial (Q9WUS0; by similarity)
- Saccharomyces cerevisiae (strain ATCC 204508 / S288c) (Baker's yeast): YNK1, Nucleoside diphosphate kinase (P36010; experimental; PMID:1659321, PMID:16957983, PMID:5793714)
- Zea mays (Maize): ndpk1, Nucleoside diphosphate kinase 1 (B4FK49; experimental; PMID:25679041)
- Acanthamoeba polyphaga mimivirus (APMV): NDK, Nucleoside diphosphate kinase (Q5UQL3; by sequence model)
- Acaryochloris marina (strain MBIC 11017): ndk, Nucleoside diphosphate kinase (B0C4I0; by sequence model)
- Acetivibrio thermocellus (strain ATCC 27405 / DSM 1237 / JCM 9322 / NBRC 103400 / NCIMB 10682 / NRRL B-4536 / VPI 7372) (Clostridium thermocellum): ndk, Nucleoside diphosphate kinase (A3DDC2; by sequence model)
- Acidiphilium cryptum (strain JF-5): ndk, Nucleoside diphosphate kinase (A5FY40; by sequence model)
- Acidithiobacillus ferrooxidans (strain ATCC 23270 / DSM 14882 / CIP 104768 / NCIMB 8455) (Ferrobacillus ferrooxidans (strain ATCC 23270)): ndk, Nucleoside diphosphate kinase (B7JC26; by sequence model)
- Acidithiobacillus ferrooxidans (strain ATCC 53993 / BNL-5-31) (Leptospirillum ferrooxidans (ATCC 53993)): ndk, Nucleoside diphosphate kinase (B5EJE9; by sequence model)
- Acidovorax ebreus (strain TPSY) (Diaphorobacter sp. (strain TPSY)): ndk, Nucleoside diphosphate kinase (B9MFX2; by sequence model)
- Acidovorax sp. (strain JS42): ndk, Nucleoside diphosphate kinase (A1W573; by sequence model)
- Acinetobacter baumannii (strain AB0057): ndk, Nucleoside diphosphate kinase (B7I5G3; by sequence model)
- Acinetobacter baumannii (strain AB307-0294): ndk, Nucleoside diphosphate kinase (B7H073; by sequence model)
- Acinetobacter baumannii (strain ACICU): ndk, Nucleoside diphosphate kinase (B2I3E1; by sequence model)
- Acinetobacter baumannii (strain ATCC 17978 / DSM 105126 / CIP 53.77 / LMG 1025 / NCDC KC755 / 5377): ndk, Nucleoside diphosphate kinase (A3M207; by sequence model)
- Acinetobacter baumannii (strain AYE): ndk, Nucleoside diphosphate kinase (B0V4U1; by sequence model)
- Acinetobacter baumannii (strain SDF): ndk, Nucleoside diphosphate kinase (B0VKS3; by sequence model)
- Acinetobacter baylyi (strain ATCC 33305 / BD413 / ADP1): ndk, Nucleoside diphosphate kinase (Q6FEM7; by sequence model)
- Actinobacillus pleuropneumoniae serotype 3 (strain JL03): ndk, Nucleoside diphosphate kinase (B0BTA1; by sequence model)
- Actinobacillus pleuropneumoniae serotype 5b (strain L20): ndk, Nucleoside diphosphate kinase (A3MZ69; by sequence model)
- Actinobacillus pleuropneumoniae serotype 7 (strain AP76): ndk, Nucleoside diphosphate kinase (B3H0J6; by sequence model)
- Actinobacillus succinogenes (strain ATCC 55618 / DSM 22257 / CCUG 43843 / 130Z): ndk, Nucleoside diphosphate kinase (A6VMK7; by sequence model)
- Aeromonas hydrophila subsp. hydrophila (strain ATCC 7966 / DSM 30187 / BCRC 13018 / CCUG 14551 / JCM 1027 / KCTC 2358 / NCIMB 9240 / NCTC 8049): ndk, Nucleoside diphosphate kinase (A0KJ40; by sequence model)
- Aeromonas salmonicida (strain A449): ndk, Nucleoside diphosphate kinase (A4SP05; by sequence model)
- Aeropyrum pernix (strain ATCC 700893 / DSM 11879 / JCM 9820 / NBRC 100138 / K1): ndk, Nucleoside diphosphate kinase (Q9Y9B0; by sequence model)
- Afipia carboxidovorans (strain ATCC 49405 / DSM 1227 / KCTC 32145 / OM5) (Oligotropha carboxidovorans): ndk, Nucleoside diphosphate kinase (B6JGK9; by sequence model)
- Agrobacterium fabrum (strain C58 / ATCC 33970) (Agrobacterium tumefaciens (strain C58)): ndk, Nucleoside diphosphate kinase (Q8UGB6; by sequence model)
- Albidiferax ferrireducens (strain ATCC BAA-621 / DSM 15236 / T118) (Rhodoferax ferrireducens): ndk, Nucleoside diphosphate kinase (Q21W24; by sequence model)
- Alcanivorax borkumensis (strain ATCC 700651 / DSM 11573 / NCIMB 13689 / SK2): ndk, Nucleoside diphosphate kinase (Q0VND6; by sequence model)
- Aliarcobacter butzleri (strain RM4018) (Arcobacter butzleri): ndk, Nucleoside diphosphate kinase (A8ERJ2; by sequence model)
- Aliivibrio fischeri (strain ATCC 700601 / ES114) (Vibrio fischeri): ndk, Nucleoside diphosphate kinase (Q5E776; by sequence model)
- Aliivibrio fischeri (strain MJ11) (Vibrio fischeri): ndk, Nucleoside diphosphate kinase (B5FAW8; by sequence model)
- Aliivibrio salmonicida (strain LFI1238) (Vibrio salmonicida (strain LFI1238)): ndk, Nucleoside diphosphate kinase (B6EGY3; by sequence model)
- Alkalilimnicola ehrlichii (strain ATCC BAA-1101 / DSM 17681 / MLHE-1): ndk, Nucleoside diphosphate kinase (Q0A990; by sequence model)
- Alteromonas mediterranea (strain DSM 17117 / CIP 110805 / LMG 28347 / Deep ecotype): ndk, Nucleoside diphosphate kinase (B4RVH4; by sequence model)
- Anaeromyxobacter dehalogenans (strain 2CP-C): ndk, Nucleoside diphosphate kinase (Q2IIB9; by sequence model)
- Anaeromyxobacter dehalogenans (strain ATCC BAA-258 / DSM 21875 / 2CP-1): ndk, Nucleoside diphosphate kinase (B8JAD8; by sequence model)
- Anaeromyxobacter sp. (strain Fw109-5): ndk, Nucleoside diphosphate kinase (A7HCD8; by sequence model)
- Anaeromyxobacter sp. (strain K): ndk, Nucleoside diphosphate kinase (B4UDP2; by sequence model)
- Anaplasma marginale (strain Florida): ndk, Nucleoside diphosphate kinase (B9KGY6; by sequence model)
- Anaplasma marginale (strain St. Maries): ndk, Nucleoside diphosphate kinase (Q5P9P7; by sequence model)
- Anaplasma phagocytophilum (strain HZ): ndk, Nucleoside diphosphate kinase (Q2GIQ3; by sequence model)
- Aquifex aeolicus (strain VF5): ndk, Nucleoside diphosphate kinase (O67528; by sequence model)
- Arabidopsis thaliana (Mouse-ear cress): NDPK3, Nucleoside diphosphate kinase III, chloroplastic/mitochondrial (O49203); NDPK2, Nucleoside diphosphate kinase II, chloroplastic (O64903); NDK1, Nucleoside diphosphate kinase 1 (P39207); At1g17410, Probable nucleoside diphosphate kinase 5 (Q6NLG3); NDK4, Nucleoside diphosphate kinase IV, chloroplastic/mitochondrial (Q8LAH8)
- Archaeoglobus fulgidus (strain ATCC 49558 / DSM 4304 / JCM 9628 / NBRC 100126 / VC-16): ndk, Nucleoside diphosphate kinase (O29491; by sequence model)
- Aromatoleum aromaticum (strain DSM 19018 / LMG 30748 / EbN1) (Azoarcus sp. (strain EbN1)): ndk, Nucleoside diphosphate kinase (Q5P7A9; by sequence model)
- Aspergillus fumigatus (strain ATCC MYA-4609 / CBS 101355 / FGSC A1100 / Af293) (Neosartorya fumigata): ndk1, Nucleoside diphosphate kinase (Q7Z8P9)
- Aspergillus nidulans (strain FGSC A4 / ATCC 38163 / CBS 112.46 / NRRL 194 / M139) (Emericella nidulans): swoH, Nucleoside diphosphate kinase (Q8TFN0)
- Azoarcus olearius: ndk, Nucleoside diphosphate kinase (A1K3Y5; by sequence model)
- Azorhizobium caulinodans (strain ATCC 43989 / DSM 5975 / JCM 20966 / LMG 6465 / NBRC 14845 / NCIMB 13405 / ORS 571): ndk, Nucleoside diphosphate kinase (A8HS90; by sequence model)
- Azotobacter vinelandii (strain DJ / ATCC BAA-1303): ndk, Nucleoside diphosphate kinase (C1DE61; by sequence model)
- Bacillus anthracis: ndk, Nucleoside diphosphate kinase (Q81SV8; by sequence model)
- Bacillus cereus (strain ATCC 10987 / NRS 248): ndk, Nucleoside diphosphate kinase (Q73AY0; by sequence model)
- Bacillus cereus (strain ATCC 14579 / DSM 31 / CCUG 7414 / JCM 2152 / NBRC 15305 / NCIMB 9373 / NCTC 2599 / NRRL B-3711): ndk, Nucleoside diphosphate kinase (Q81FQ4; by sequence model)
- Bacillus cereus (strain ZK / E33L): ndk, Nucleoside diphosphate kinase (Q63DL7; by sequence model)
- Bacillus licheniformis (strain ATCC 14580 / DSM 13 / JCM 2505 / CCUG 7422 / NBRC 12200 / NCIMB 9375 / NCTC 10341 / NRRL NRS-1264 / Gibson 46): ndk, Nucleoside diphosphate kinase (Q65I26; by sequence model)
- Bacillus subtilis (strain 168): ndk, Nucleoside diphosphate kinase (P31103; by sequence model)
- Bacillus thuringiensis subsp. konkukian (strain 97-27): ndk, Nucleoside diphosphate kinase (Q6HL40; by sequence model)
- Bartonella bacilliformis (strain ATCC 35685 / KC583 / Herrer 020/F12,63): ndk, Nucleoside diphosphate kinase (A1US76; by sequence model)
- Bartonella henselae (strain ATCC 49882 / DSM 28221 / CCUG 30454 / Houston 1) (Rochalimaea henselae): ndk, Nucleoside diphosphate kinase (Q6G426; by sequence model)
- Bartonella quintana (strain Toulouse) (Rochalimaea quintana): ndk, Nucleoside diphosphate kinase (Q6G043; by sequence model)
- Bartonella tribocorum (strain DSM 28219 / CCUG 45778 / CIP 105476 / IBS 506): ndk, Nucleoside diphosphate kinase (A9IS02; by sequence model)
- Baumannia cicadellinicola subsp. Homalodisca coagulata: ndk, Nucleoside diphosphate kinase (Q1LU78; by sequence model)
- Bdellovibrio bacteriovorus (strain ATCC 15356 / DSM 50701 / NCIMB 9529 / HD100): ndk, Nucleoside diphosphate kinase (Q6MGU4; by sequence model)
- Beijerinckia indica subsp. indica (strain ATCC 9039 / DSM 1715 / NCIMB 8712): ndk, Nucleoside diphosphate kinase (B2II88; by sequence model)
- Bordetella avium (strain 197N): ndk, Nucleoside diphosphate kinase (Q2KY86; by sequence model)
- Bordetella bronchiseptica (strain ATCC BAA-588 / NCTC 13252 / RB50) (Alcaligenes bronchisepticus): ndk, Nucleoside diphosphate kinase (Q7WHM7; by sequence model)
- Bordetella parapertussis (strain 12822 / ATCC BAA-587 / NCTC 13253): ndk, Nucleoside diphosphate kinase (Q7W6P4; by sequence model)
- Bordetella pertussis (strain Tohama I / ATCC BAA-589 / NCTC 13251): ndk, Nucleoside diphosphate kinase (Q7VWK7; by sequence model)
- Bordetella petrii (strain ATCC BAA-461 / DSM 12804 / CCUG 43448 / CIP 107267 / Se-1111R): ndk, Nucleoside diphosphate kinase (A9IK55; by sequence model)
- Borreliella burgdorferi (strain ATCC 35210 / DSM 4680 / CIP 102532 / B31) (Borrelia burgdorferi): ndk, Nucleoside diphosphate kinase (O51419)
- Bradyrhizobium diazoefficiens (strain JCM 10833 / BCRC 13528 / IAM 13628 / NBRC 14792 / USDA 110): ndk, Nucleoside diphosphate kinase (Q89MS3; by sequence model)
- Bradyrhizobium sp. (strain BTAi1 / ATCC BAA-1182): ndk, Nucleoside diphosphate kinase (A5EIC0; by sequence model)
- Bradyrhizobium sp. (strain ORS 278): ndk, Nucleoside diphosphate kinase (A4YTA2; by sequence model)
- Brevibacillus brevis (strain 47 / JCM 6285 / NBRC 100599): ndk, Nucleoside diphosphate kinase (C0ZCD6; by sequence model)
- Brucella abortus (strain 2308): ndk, Nucleoside diphosphate kinase (Q2YN40; by sequence model)
- Brucella abortus (strain S19): ndk, Nucleoside diphosphate kinase (B2S4V2; by sequence model)
- Brucella abortus biovar 1 (strain 9-941): ndk, Nucleoside diphosphate kinase (Q57E46; by sequence model)
- Brucella anthropi (strain ATCC 49188 / DSM 6882 / CCUG 24695 / JCM 21032 / LMG 3331 / NBRC 15819 / NCTC 12168 / Alc 37) (Ochrobactrum anthropi): ndk, Nucleoside diphosphate kinase (A6X253; by sequence model)
- Brucella canis (strain ATCC 23365 / NCTC 10854 / RM-666): ndk, Nucleoside diphosphate kinase (A9MA67; by sequence model)
- Brucella melitensis biotype 1 (strain ATCC 23456 / CCUG 17765 / NCTC 10094 / 16M): ndk, Nucleoside diphosphate kinase (Q8YGA4; by sequence model)
- Brucella melitensis biotype 2 (strain ATCC 23457): ndk, Nucleoside diphosphate kinase (C0RI35; by sequence model)
- Brucella ovis (strain ATCC 25840 / 63/290 / NCTC 10512): ndk, Nucleoside diphosphate kinase (A5VPM8; by sequence model)
- Brucella suis (strain ATCC 23445 / NCTC 10510): ndk, Nucleoside diphosphate kinase (B0CL18; by sequence model)
- Brucella suis biovar 1 (strain 1330): ndk, Nucleoside diphosphate kinase (Q8G1L9; by sequence model)
- Brugia malayi (Filarial nematode worm): NDK, Nucleoside diphosphate kinase (P48817)
- Burkholderia ambifaria (strain ATCC BAA-244 / DSM 16087 / CCUG 44356 / LMG 19182 / AMMD) (Burkholderia cepacia (strain AMMD)): ndk, Nucleoside diphosphate kinase (Q0BEW4; by sequence model)
- Burkholderia ambifaria (strain MC40-6): ndk, Nucleoside diphosphate kinase (B1YR47; by sequence model)
- Burkholderia cenocepacia (strain ATCC BAA-245 / DSM 16553 / LMG 16656 / NCTC 13227 / J2315 / CF5610) (Burkholderia cepacia (strain J2315)): ndk, Nucleoside diphosphate kinase (B4EAX2; by sequence model)
- Burkholderia cenocepacia (strain HI2424): ndk, Nucleoside diphosphate kinase (A0K7T9; by sequence model)
- Burkholderia lata (strain ATCC 17760 / DSM 23089 / LMG 22485 / NCIMB 9086 / R18194 / 383): ndk, Nucleoside diphosphate kinase (Q39FQ6; by sequence model)
- Burkholderia mallei (strain ATCC 23344): ndk, Nucleoside diphosphate kinase (Q62JW1; by sequence model)
- Burkholderia mallei (strain NCTC 10229): ndk, Nucleoside diphosphate kinase (A2S299; by sequence model)
- Burkholderia mallei (strain NCTC 10247): ndk, Nucleoside diphosphate kinase (A3MK78; by sequence model)
- Burkholderia mallei (strain SAVP1): ndk, Nucleoside diphosphate kinase (A1V4K4; by sequence model)
- Burkholderia multivorans (strain ATCC 17616 / 249): ndk, Nucleoside diphosphate kinase (A9AGZ3; by sequence model)
- Burkholderia orbicola (strain AU 1054): ndk, Nucleoside diphosphate kinase (Q1BGX7; by sequence model)
- Burkholderia orbicola (strain MC0-3): ndk, Nucleoside diphosphate kinase (B1JT95; by sequence model)
- Burkholderia pseudomallei (strain 1106a): ndk, Nucleoside diphosphate kinase (A3NVX4; by sequence model)
- Burkholderia pseudomallei (strain 1710b): ndk, Nucleoside diphosphate kinase (Q3JRQ0; by sequence model)
- Burkholderia pseudomallei (strain 668): ndk, Nucleoside diphosphate kinase (A3NA57; by sequence model)
- Burkholderia pseudomallei (strain K96243): ndk, Nucleoside diphosphate kinase (Q63UT6; by sequence model)
- Burkholderia thailandensis (strain ATCC 700388 / DSM 13276 / CCUG 48851 / CIP 106301 / E264): ndk, Nucleoside diphosphate kinase (Q2SWE7; by sequence model)
- Burkholderia vietnamiensis (strain G4 / LMG 22486) (Burkholderia cepacia (strain R1808)): ndk, Nucleoside diphosphate kinase (A4JEP3; by sequence model)
- Caldanaerobacter subterraneus subsp. tengcongensis (strain DSM 15242 / JCM 11007 / NBRC 100824 / MB4) (Thermoanaerobacter tengcongensis): ndk, Nucleoside diphosphate kinase (Q8RBR5; by sequence model)
- Campylobacter concisus (strain 13826): ndk, Nucleoside diphosphate kinase (A7ZC05; by sequence model)
- Campylobacter curvus (strain 525.92): ndk, Nucleoside diphosphate kinase (A7H051; by sequence model)
- Campylobacter fetus subsp. fetus (strain 82-40): ndk, Nucleoside diphosphate kinase (A0RMK4; by sequence model)
- Campylobacter hominis (strain ATCC BAA-381 / DSM 21671 / CCUG 45161 / LMG 19568 / NCTC 13146 / CH001A): ndk, Nucleoside diphosphate kinase (A7I3D2; by sequence model)
- Campylobacter jejuni (strain RM1221): ndk, Nucleoside diphosphate kinase (Q5HWD9; by sequence model)
- Campylobacter jejuni subsp. doylei (strain ATCC BAA-1458 / RM4099 / 269.97): ndk, Nucleoside diphosphate kinase (A7H537; by sequence model)
- Campylobacter jejuni subsp. jejuni serotype O:2 (strain ATCC 700819 / NCTC 11168): ndk, Nucleoside diphosphate kinase (Q9PIG7; by sequence model)
- Campylobacter jejuni subsp. jejuni serotype O:23/36 (strain 81-176): ndk, Nucleoside diphosphate kinase (A1VY51; by sequence model)
- Campylobacter jejuni subsp. jejuni serotype O:6 (strain 81116 / NCTC 11828): ndk, Nucleoside diphosphate kinase (A8FKC1; by sequence model)
- Campylobacter lari (strain RM2100 / D67 / ATCC BAA-1060): ndk, Nucleoside diphosphate kinase (B9KDL1; by sequence model)
- Candida albicans (Yeast): NDK1, Nucleoside diphosphate kinase (Q9UR66; by sequence model)
- Canis lupus familiaris (Dog) (Canis familiaris): NME2, Nucleoside diphosphate kinase B (Q50KA8; physiological direction left-to-right; by similarity); NME1, Nucleoside diphosphate kinase A (Q50KA9; physiological direction left-to-right; by similarity)
- Capsicum annuum (Capsicum pepper): Nucleoside diphosphate kinase (Q9M7P6)
- Carboxydothermus hydrogenoformans (strain ATCC BAA-161 / DSM 6008 / Z-2901): ndk, Nucleoside diphosphate kinase (Q3AFJ7; by sequence model)
- Caulobacter sp. (strain K31): ndk, Nucleoside diphosphate kinase (B0SWN7; by sequence model)
- Caulobacter vibrioides (strain ATCC 19089 / CIP 103742 / CB 15) (Caulobacter crescentus): ndk, Nucleoside diphosphate kinase (Q9A7M2; by sequence model)
- Caulobacter vibrioides (strain NA1000 / CB15N) (Caulobacter crescentus): ndk, Nucleoside diphosphate kinase (B8GW43; by sequence model)
- Cellvibrio japonicus (strain Ueda107) (Pseudomonas fluorescens subsp. cellulosa): ndk, Nucleoside diphosphate kinase (B3PDL7; by sequence model)
- Cereibacter sphaeroides (strain ATCC 17023 / DSM 158 / JCM 6121 / CCUG 31486 / LMG 2827 / NBRC 12203 / NCIMB 8253 / ATH 2.4.1.) (Rhodobacter sphaeroides): ndk, Nucleoside diphosphate kinase (Q3J2D0; by sequence model)
- Cereibacter sphaeroides (strain ATCC 17025 / ATH 2.4.3) (Rhodobacter sphaeroides): ndk, Nucleoside diphosphate kinase (A4WRL4; by sequence model)
- Cereibacter sphaeroides (strain ATCC 17029 / ATH 2.4.9) (Rhodobacter sphaeroides): ndk, Nucleoside diphosphate kinase (A3PJY2; by sequence model)
- Cereibacter sphaeroides (strain KD131 / KCTC 12085) (Rhodobacter sphaeroides): ndk, Nucleoside diphosphate kinase (B9KSS4; by sequence model)
- Chelativorans sp. (strain BNC1): ndk, Nucleoside diphosphate kinase (Q11GV3; by sequence model)
- Chlamydia abortus (strain DSM 27085 / S26/3) (Chlamydophila abortus): ndk, Nucleoside diphosphate kinase (Q5L6Z2; by sequence model)
- Chlamydia caviae (strain ATCC VR-813 / DSM 19441 / 03DC25 / GPIC) (Chlamydophila caviae): ndk, Nucleoside diphosphate kinase (Q824M4; by sequence model)
- Chlamydia felis (strain Fe/C-56) (Chlamydophila felis): ndk, Nucleoside diphosphate kinase (Q252Y1; by sequence model)
- Chlamydia muridarum (strain MoPn / Nigg): ndk, Nucleoside diphosphate kinase (Q9PJP1; by sequence model)
- Chlamydia pneumoniae (Chlamydophila pneumoniae): ndk, Nucleoside diphosphate kinase (Q9Z7T5; by sequence model)
- Chlamydia trachomatis serovar A (strain ATCC VR-571B / DSM 19440 / HAR-13): ndk, Nucleoside diphosphate kinase (Q3KLJ7; by sequence model)
- Chlamydia trachomatis serovar D (strain ATCC VR-885 / DSM 19411 / UW-3/Cx): ndk, Nucleoside diphosphate kinase (O84508; by sequence model)
- Chlamydia trachomatis serovar L2 (strain ATCC VR-902B / DSM 19102 / 434/Bu): ndk, Nucleoside diphosphate kinase (B0B874; by sequence model)
- Chlamydia trachomatis serovar L2b (strain UCH-1/proctitis): ndk, Nucleoside diphosphate kinase (B0BCD9; by sequence model)
- Chlorobaculum parvum (strain DSM 263 / NCIMB 8327) (Chlorobium vibrioforme subsp. thiosulfatophilum): ndk, Nucleoside diphosphate kinase (B3QR32; by sequence model)
- Chlorobaculum tepidum (strain ATCC 49652 / DSM 12025 / NBRC 103806 / TLS) (Chlorobium tepidum): ndk, Nucleoside diphosphate kinase (Q8KAZ6; by sequence model)
- Chlorobium chlorochromatii (strain CaD3): ndk, Nucleoside diphosphate kinase (Q3AU43; by sequence model)
- Chlorobium limicola (strain DSM 245 / NBRC 103803 / 6330): ndk, Nucleoside diphosphate kinase (B3EGU1; by sequence model)
- Chlorobium luteolum (strain DSM 273 / BCRC 81028 / 2530) (Pelodictyon luteolum): ndk, Nucleoside diphosphate kinase (Q3B6B4; by sequence model)
- Chlorobium phaeobacteroides (strain BS1): ndk, Nucleoside diphosphate kinase (B3ENQ2; by sequence model)
- Chlorobium phaeobacteroides (strain DSM 266 / SMG 266 / 2430): ndk, Nucleoside diphosphate kinase (A1BIX9; by sequence model)
- Chloroflexus aggregans (strain MD-66 / DSM 9485): ndk, Nucleoside diphosphate kinase (B8G5H0; by sequence model)
- Chloroflexus aurantiacus (strain ATCC 29364 / DSM 637 / Y-400-fl): ndk, Nucleoside diphosphate kinase (B9LKC5; by sequence model)
- Chloroflexus aurantiacus (strain ATCC 29366 / DSM 635 / J-10-fl): ndk, Nucleoside diphosphate kinase (A9WFJ8; by sequence model)
- Chloroherpeton thalassium (strain ATCC 35110 / GB-78): ndk, Nucleoside diphosphate kinase (B3QRV1; by sequence model)
- Christiangramia forsetii (strain DSM 17595 / CGMCC 1.15422 / KT0803) (Gramella forsetii): ndk, Nucleoside diphosphate kinase (A0LZH1; by sequence model)
- Chromobacterium violaceum (strain ATCC 12472 / DSM 30191 / JCM 1249 / CCUG 213 / NBRC 12614 / NCIMB 9131 / NCTC 9757 / MK): ndk, Nucleoside diphosphate kinase (Q7NS84; by sequence model)
- Chromohalobacter israelensis (strain ATCC BAA-138 / DSM 3043 / CIP 106854 / NCIMB 13768 / 1H11) (Chromohalobacter salexigens): ndk, Nucleoside diphosphate kinase (Q1QTL2; by sequence model)
- Citrifermentans bemidjiense (strain ATCC BAA-1014 / DSM 16622 / JCM 12645 / Bem) (Geobacter bemidjiensis): ndk, Nucleoside diphosphate kinase (B5E9D0; by sequence model)
- Citrobacter koseri (strain ATCC BAA-895 / CDC 4225-83 / SGSC4696): ndk, Nucleoside diphosphate kinase (A8AD67; by sequence model)
- Clostridium perfringens (strain 13 / Type A): ndk, Nucleoside diphosphate kinase (Q8XIZ1; by sequence model)
- Clostridium perfringens (strain ATCC 13124 / DSM 756 / JCM 1290 / NCIMB 6125 / NCTC 8237 / Type A): ndk, Nucleoside diphosphate kinase (Q0TNY9; by sequence model)
- Clostridium perfringens (strain SM101 / Type A): ndk, Nucleoside diphosphate kinase (Q0SRK8; by sequence model)
- Colwellia psychrerythraea (strain 34H / ATCC BAA-681) (Vibrio psychroerythus): ndk, Nucleoside diphosphate kinase (Q47WB6; by sequence model)
- Corynebacterium diphtheriae (strain ATCC 700971 / NCTC 13129 / Biotype gravis): ndk, Nucleoside diphosphate kinase (Q6NFV3; by sequence model)
- Corynebacterium efficiens (strain DSM 44549 / YS-314 / AJ 12310 / JCM 11189 / NBRC 100395): ndk, Nucleoside diphosphate kinase (Q8FN70; by sequence model)
- Corynebacterium glutamicum (strain ATCC 13032 / DSM 20300 / JCM 1318 / BCRC 11384 / CCUG 27702 / LMG 3730 / NBRC 12168 / NCIMB 10025 / NRRL B-2784 / 534): ndk, Nucleoside diphosphate kinase (Q8NN43; by sequence model)
- Corynebacterium glutamicum (strain R): ndk, Nucleoside diphosphate kinase (A4QG90; by sequence model)
- Corynebacterium jeikeium (strain K411): ndk, Nucleoside diphosphate kinase (Q4JWU4; by sequence model)
- Corynebacterium urealyticum (strain ATCC 43042 / DSM 7109): ndk, Nucleoside diphosphate kinase (B1VGM4; by sequence model)
- Coxiella burnetii (strain CbuG_Q212) (Coxiella burnetii (strain Q212)): ndk, Nucleoside diphosphate kinase (B6IZM3; by sequence model)
- Coxiella burnetii (strain CbuK_Q154) (Coxiella burnetii (strain Q154)): ndk, Nucleoside diphosphate kinase (B6J7R3; by sequence model)
- Coxiella burnetii (strain Dugway 5J108-111): ndk, Nucleoside diphosphate kinase (A9KFV6; by sequence model)
- Coxiella burnetii (strain RSA 331 / Henzerling II): ndk, Nucleoside diphosphate kinase (A9NDW8; by sequence model)
- Coxiella burnetii (strain RSA 493 / Nine Mile phase I): ndk, Nucleoside diphosphate kinase (Q83C71; by sequence model)
- Crocosphaera subtropica (strain ATCC 51142 / BH68) (Cyanothece sp. (strain ATCC 51142)): ndk, Nucleoside diphosphate kinase (B1WQB7; by sequence model)
- Cronobacter sakazakii (strain ATCC BAA-894) (Enterobacter sakazakii): ndk, Nucleoside diphosphate kinase (A7MGV2; by sequence model)
- Cupriavidus metallidurans (strain ATCC 43123 / DSM 2839 / NBRC 102507 / CH34) (Ralstonia metallidurans): ndk, Nucleoside diphosphate kinase (Q1LLI7; by sequence model)
- Cupriavidus necator (strain ATCC 17699 / DSM 428 / KCTC 22496 / NCIMB 10442 / H16 / Stanier 337) (Ralstonia eutropha): ndk, Nucleoside diphosphate kinase (Q0K958; by sequence model)
- Cupriavidus pinatubonensis (strain JMP 134 / LMG 1197) (Cupriavidus necator (strain JMP 134)): ndk, Nucleoside diphosphate kinase (Q46ZH9; by sequence model)
- Cupriavidus taiwanensis (strain DSM 17343 / BCRC 17206 / CCUG 44338 / CIP 107171 / LMG 19424 / R1) (Ralstonia taiwanensis (strain LMG 19424)): ndk, Nucleoside diphosphate kinase (B3R1K6; by sequence model)
- Cutibacterium acnes (strain DSM 16379 / KPA171202) (Propionibacterium acnes): ndk, Nucleoside diphosphate kinase (Q6A9I7; by sequence model)
- Cyanothece sp. (strain PCC 7425 / ATCC 29141): ndk, Nucleoside diphosphate kinase (B8HUM7; by sequence model)
- Cyprinus carpio (Common carp): ak1, Adenylate kinase isoenzyme 1 (P12115; by similarity)
- Danio rerio (Zebrafish) (Brachydanio rerio): ak8, Adenylate kinase 8 (Q502L7; by similarity); nme6, Nucleoside diphosphate kinase 6, mitochondrial (Q6DI51; physiological direction left-to-right; by similarity); cmpk, UMP-CMP kinase (Q7ZWE9; by sequence model); nme3, Nucleoside diphosphate kinase C (Q9PTF3; physiological direction left-to-right; by similarity)
- Dechloromonas aromatica (strain RCB): ndk, Nucleoside diphosphate kinase (Q47BR2; by sequence model)
- Dehalococcoides mccartyi (strain ATCC BAA-2100 / JCM 16839 / KCTC 5957 / BAV1): ndk, Nucleoside diphosphate kinase (A5FS65; by sequence model)
- Dehalococcoides mccartyi (strain ATCC BAA-2266 / KCTC 15142 / 195) (Dehalococcoides ethenogenes (strain 195)): ndk, Nucleoside diphosphate kinase (Q3Z9G0; by sequence model)
- Dehalococcoides mccartyi (strain CBDB1): ndk, Nucleoside diphosphate kinase (Q3ZZF6; by sequence model)
- Deinococcus deserti (strain DSM 17065 / CIP 109153 / LMG 22923 / VCD115): ndk, Nucleoside diphosphate kinase (C1D1C3; by sequence model)
- Deinococcus geothermalis (strain DSM 11300 / CIP 105573 / AG-3a): ndk, Nucleoside diphosphate kinase (Q1IXQ0; by sequence model)
- Deinococcus radiodurans (strain ATCC 13939 / DSM 20539 / JCM 16871 / CCUG 27074 / LMG 4051 / NBRC 15346 / NCIMB 9279 / VKM B-1422 / R1): ndk, Nucleoside diphosphate kinase (Q9RRJ1; by sequence model)
- Delftia acidovorans (strain DSM 14801 / SPH-1): ndk, Nucleoside diphosphate kinase (A9BMV7; by sequence model)
- Desulfatibacillum aliphaticivorans: ndk, Nucleoside diphosphate kinase (B8FH11; by sequence model)
- Desulfitobacterium hafniense (strain DSM 10664 / DCB-2): ndk, Nucleoside diphosphate kinase (B8FZD1; by sequence model)
- Desulfitobacterium hafniense (strain Y51): ndk, Nucleoside diphosphate kinase (Q251Q1; by sequence model)
- Desulforamulus reducens (strain ATCC BAA-1160 / DSM 100696 / MI-1) (Desulfotomaculum reducens): ndk, Nucleoside diphosphate kinase (A4J0S4; by sequence model)
- Desulforapulum autotrophicum (strain ATCC 43914 / DSM 3382 / VKM B-1955 / HRM2) (Desulfobacterium autotrophicum): ndk, Nucleoside diphosphate kinase (C0QBA3; by sequence model)
- Desulforudis audaxviator (strain MP104C): ndk, Nucleoside diphosphate kinase (B1I1P4; by sequence model)
- Desulfosudis oleivorans (strain DSM 6200 / JCM 39069 / Hxd3) (Desulfococcus oleovorans): ndk, Nucleoside diphosphate kinase (A8ZWU7; by sequence model)
- Desulfotalea psychrophila (strain LSv54 / DSM 12343): ndk, Nucleoside diphosphate kinase (Q6ALU8; by sequence model)
- Desulfovibrio desulfuricans (strain ATCC 27774 / DSM 6949 / MB): ndk, Nucleoside diphosphate kinase (B8IZ74; by sequence model)
- Dictyostelium discoideum (Social amoeba): ndkC-1, Nucleoside diphosphate kinase, cytosolic (P22887); ndkM, Nucleoside diphosphate kinase, mitochondrial (P34093); DDB_G0292928, Probable nucleoside diphosphate kinase DDB_G0292928 (Q54CG9)
- Dinoroseobacter shibae (strain DSM 16493 / NCIMB 14021 / DFL 12): ndk, Nucleoside diphosphate kinase (A8LIX8; by sequence model)
- Drosophila yakuba (Fruit fly): awd, Nucleoside diphosphate kinase (Q6XI71; by similarity)
- Ectopseudomonas mendocina (strain ymp) (Pseudomonas mendocina): ndk, Nucleoside diphosphate kinase (A4XY36; by sequence model)
- Edwardsiella ictaluri (strain 93-146): ndk, Nucleoside diphosphate kinase (C5BET5; by sequence model)
- Ehrlichia canis (strain Jake): ndk, Nucleoside diphosphate kinase (Q3YQT1; by sequence model)
- Ehrlichia chaffeensis (strain ATCC CRL-10679 / Arkansas): ndk, Nucleoside diphosphate kinase (Q2GF82; by sequence model)
- Ehrlichia ruminantium (strain Gardel): ndk, Nucleoside diphosphate kinase (Q5FGN1; by sequence model)
- Ehrlichia ruminantium (strain Welgevonden): ndk, Nucleoside diphosphate kinase (Q5HA25; by sequence model)
- Ehrlichia sennetsu (strain ATCC VR-367 / Miyayama) (Neorickettsia sennetsu): ndk, Nucleoside diphosphate kinase (Q2GDK4; by sequence model)
- Encephalitozoon cuniculi (strain GB-M1) (Microsporidian parasite): NDK1, Nucleoside diphosphate kinase (Q8SRM7)
- Enterobacter sp. (strain 638): ndk, Nucleoside diphosphate kinase (A4WD96; by sequence model)
